alpha-D-fructofuranose (cpd22786) in ModelSEED biochemistry

formula C6H12O6, charge 0, mass 180.0; SMILES OC[C@H]1O[C@@](O)(CO)[C@@H](O)[C@@H]1O; InChIKey RFSUNEUAIZKAJO-ZXXMMSQZSA-N

Synonyms: alpha-D-fructose

MetaCyc CPD-10723; ChEBI 37720

Formed in:
- H2O [inside] + ATP [inside] + alpha-D-fructofuranose [outside] => ADP [inside] + Phosphate [inside] + H+ [inside] + alpha-D-fructofuranose [inside] (rxn18370, EC 3.6.3.17)
- alpha-D-fructofuranose [outside] <=> alpha-D-fructofuranose [inside] (rxn29391)
- H+ [outside] + alpha-D-fructofuranose [outside] <=> H+ [inside] + alpha-D-fructofuranose [inside] (rxn29564)
- alpha-D-Glucose <=> alpha-D-fructofuranose (rxn49830)
Consumed in:
- H+ [inside] + alpha-D-fructofuranose [outside] + PTSH-PHOSPHORYLATED [inside] <=> Protein-Histidines [inside] + alpha-D-fructofuranose 1-phosphate [inside] (rxn43066)